Ozone (part 39 of 46)
Homo sapiens, Comparative Toxicogenomics Database, MeSH D010126

- [Volatile Organic Compounds co-treated with Ozone] results in decreased expression of TMEM230 mRNA (PMID 32699268)
- [Air Pollutants results in increased abundance of Ozone] which affects the expression of TMEM234 mRNA (PMID 35430440)
- [Air Pollutants results in increased abundance of Ozone] which affects the expression of TMEM238 mRNA (PMID 35430440)
- [Acrolein co-treated with methacrylaldehyde co-treated with alpha-pinene co-treated with Ozone] results in increased oxidation of TMEM259 mRNA (PMID 32699268)
- [Air Pollutants results in increased abundance of [Acrolein co-treated with methacrylaldehyde co-treated with alpha-pinene co-treated with Ozone]] which results in increased oxidation of TMEM259 mRNA (PMID 32699268)
- [Air Pollutants results in increased abundance of Ozone] which affects the expression of TMEM259 mRNA (PMID 35430440)
- [Volatile Organic Compounds co-treated with Ozone] results in increased oxidation of TMEM259 mRNA (PMID 32699268)
- [Air Pollutants results in increased abundance of Ozone] which affects the expression of TMEM263 mRNA (PMID 35430440)
- [Air Pollutants results in increased abundance of Ozone] which affects the expression of TMEM42 mRNA (PMID 35430440)
- [Acrolein co-treated with methacrylaldehyde co-treated with alpha-pinene co-treated with Ozone] results in increased oxidation of TMEM50B mRNA (PMID 32699268)
- [Air Pollutants results in increased abundance of [Acrolein co-treated with methacrylaldehyde co-treated with alpha-pinene co-treated with Ozone]] which results in increased oxidation of TMEM50B mRNA (PMID 32699268)
- [Volatile Organic Compounds co-treated with Ozone] results in increased oxidation of TMEM50B mRNA (PMID 32699268)
- [Acrolein co-treated with methacrylaldehyde co-treated with alpha-pinene co-treated with Ozone] results in increased oxidation of TMEM59 mRNA (PMID 32699268)
- [Air Pollutants results in increased abundance of [Acrolein co-treated with methacrylaldehyde co-treated with alpha-pinene co-treated with Ozone]] which results in increased oxidation of TMEM59 mRNA (PMID 32699268)
- [Volatile Organic Compounds co-treated with Ozone] results in increased oxidation of TMEM59 mRNA (PMID 32699268)
- [Acrolein co-treated with methacrylaldehyde co-treated with alpha-pinene co-treated with Ozone] results in increased oxidation of TMEM63B mRNA (PMID 32699268)
- [Air Pollutants results in increased abundance of [Acrolein co-treated with methacrylaldehyde co-treated with alpha-pinene co-treated with Ozone]] which results in increased oxidation of TMEM63B mRNA (PMID 32699268)
- [Volatile Organic Compounds co-treated with Ozone] results in increased oxidation of TMEM63B mRNA (PMID 32699268)
- [Air Pollutants results in increased abundance of Ozone] which affects the expression of TMEM69 mRNA (PMID 35430440)
- [Air Pollutants results in increased abundance of Ozone] which affects the expression of TMEM86B mRNA (PMID 35430440)
- [Air Pollutants results in increased abundance of Ozone] which affects the expression of TMEM87A mRNA (PMID 35430440)
- [Acrolein co-treated with methacrylaldehyde co-treated with alpha-pinene co-treated with Ozone] results in increased oxidation of TMEM87B mRNA (PMID 32699268)
- [Air Pollutants results in increased abundance of [Acrolein co-treated with methacrylaldehyde co-treated with alpha-pinene co-treated with Ozone]] which results in increased oxidation of TMEM87B mRNA (PMID 32699268)
- [Volatile Organic Compounds co-treated with Ozone] results in increased oxidation of TMEM87B mRNA (PMID 32699268)
- [Air Pollutants results in increased abundance of Ozone] which affects the expression of TMEM88 mRNA (PMID 35430440)
- [Air Pollutants results in increased abundance of Ozone] which affects the expression of TMEM8A mRNA (PMID 35430440)
- [Air Pollutants results in increased abundance of Ozone] which affects the expression of TMEM91 mRNA (PMID 35430440)
- [Air Pollutants results in increased abundance of Ozone] which affects the expression of TMOD3 mRNA (PMID 35430440)
- [Air Pollutants results in increased abundance of Ozone] which affects the expression of TMPPE mRNA (PMID 35430440)
- [Air Pollutants results in increased abundance of Ozone] which affects the expression of TMSB4Y mRNA (PMID 35430440)
- [Air Pollutants results in increased abundance of Ozone] which affects the expression of TMT1A mRNA (PMID 35430440)
- [Air Pollutants results in increased abundance of Ozone] which affects the expression of TMUB2 mRNA (PMID 35430440)
- [Air Pollutants results in increased abundance of Ozone] which affects the expression of TMX1 mRNA (PMID 35430440)
- [Air Pollutants results in increased abundance of Ozone] which affects the expression of TMX2 mRNA (PMID 35430440)
- [Acrolein co-treated with methacrylaldehyde co-treated with alpha-pinene co-treated with Ozone] results in increased oxidation of TNC mRNA (PMID 32699268)
- [Air Pollutants results in increased abundance of [Acrolein co-treated with methacrylaldehyde co-treated with alpha-pinene co-treated with Ozone]] which results in increased oxidation of TNC mRNA (PMID 32699268)
- [Volatile Organic Compounds co-treated with Ozone] results in increased oxidation of TNC mRNA (PMID 32699268)
- [Air Pollutants results in increased abundance of Ozone] which results in increased expression of TNF mRNA (PMID 22196529, 28046113)
- Aripiprazole promotes the reaction [Ozone results in increased expression of TNF mRNA] (PMID 31476115)
- Ozone inhibits the reaction [Hydrogen Peroxide results in increased expression of TNF mRNA] (PMID 27842206)
- Ozone promotes the reaction [Tetradecanoylphorbol Acetate results in increased expression of TNF mRNA] (PMID 27325435)
- TNF gene polymorphism results in increased susceptibility to Ozone (PMID 15486341)
- TNF gene SNP affects the susceptibility to Ozone (PMID 16456144, 19236316)
- [Vehicle Emissions co-treated with Ozone] results in decreased expression of TNF protein (PMID 27058360)
- [Acrolein co-treated with methacrylaldehyde co-treated with alpha-pinene co-treated with Ozone] results in increased oxidation of TNFAIP1 mRNA (PMID 32699268)
- [Air Pollutants results in increased abundance of [Acrolein co-treated with methacrylaldehyde co-treated with alpha-pinene co-treated with Ozone]] which results in increased oxidation of TNFAIP1 mRNA (PMID 32699268)
- [Volatile Organic Compounds co-treated with Ozone] results in increased oxidation of TNFAIP1 mRNA (PMID 32699268)
- [Air Pollutants results in increased abundance of Ozone] which affects the expression of TNFAIP2 mRNA (PMID 35430440)
- [Acrolein co-treated with methacrylaldehyde co-treated with alpha-pinene co-treated with Ozone] results in increased oxidation of TNFAIP3 mRNA (PMID 32699268)
- [Air Pollutants results in increased abundance of [Acrolein co-treated with methacrylaldehyde co-treated with alpha-pinene co-treated with Ozone]] which results in increased oxidation of TNFAIP3 mRNA (PMID 32699268)
- [Aripiprazole co-treated with Ozone] results in increased expression of TNFAIP3 mRNA (PMID 31476115)
- [Volatile Organic Compounds co-treated with Ozone] results in increased oxidation of TNFAIP3 mRNA (PMID 32699268)
- [Air Pollutants results in increased abundance of Ozone] which affects the expression of TNFAIP6 mRNA (PMID 35430440)
- [Acrolein co-treated with methacrylaldehyde co-treated with alpha-pinene co-treated with Ozone] results in increased oxidation of TNFAIP8 mRNA (PMID 32699268)
- [Air Pollutants results in increased abundance of [Acrolein co-treated with methacrylaldehyde co-treated with alpha-pinene co-treated with Ozone]] which results in increased oxidation of TNFAIP8 mRNA (PMID 32699268)
- [Volatile Organic Compounds co-treated with Ozone] results in increased oxidation of TNFAIP8 mRNA (PMID 32699268)
- [[Ozone results in increased oxidation of dimethylselenide] which results in increased expression of TNFRSF10A-AS1 mRNA] which results in increased expression of TNFRSF10A mRNA (PMID 33656867)
- [Ozone results in increased oxidation of dimethylselenide] which results in increased expression of TNFRSF10A-AS1 mRNA (PMID 33656867)
- [Air Pollutants results in increased abundance of Ozone] which affects the expression of TNFRSF10B mRNA (PMID 35430440)
- [Aripiprazole co-treated with Ozone] results in increased expression of TNFRSF10B mRNA (PMID 31476115)
- Aripiprazole inhibits the reaction [Ozone results in decreased expression of TNFRSF10C mRNA] (PMID 31476115)
- Aripiprazole inhibits the reaction [Ozone results in increased expression of TNFRSF11B mRNA] (PMID 31476115)
- [Air Pollutants results in increased abundance of Ozone] which affects the expression of TNFRSF12A mRNA (PMID 35430440)
- [Aripiprazole co-treated with Ozone] results in increased expression of TNFRSF12A mRNA (PMID 31476115)
- [Air Pollutants results in increased abundance of Ozone] which affects the expression of TNFRSF14 mRNA (PMID 35430440)
- [Aripiprazole co-treated with Ozone] results in decreased expression of TNFRSF14 mRNA (PMID 31476115)
- [Acrolein co-treated with methacrylaldehyde co-treated with alpha-pinene co-treated with Ozone] results in increased oxidation of TNFRSF1A mRNA (PMID 32699268)
- [Air Pollutants results in increased abundance of [Acrolein co-treated with methacrylaldehyde co-treated with alpha-pinene co-treated with Ozone]] which results in increased oxidation of TNFRSF1A mRNA (PMID 32699268)
- [Volatile Organic Compounds co-treated with Ozone] results in increased oxidation of TNFRSF1A mRNA (PMID 32699268)
- [Aripiprazole co-treated with Ozone] results in increased expression of TNFRSF1B mRNA (PMID 31476115)
- [Ozone results in increased abundance of Soot metabolite] which results in decreased expression of TNFRSF4 mRNA (PMID 28410501)
- [Air Pollutants results in increased abundance of Ozone] which affects the expression of TNFRSF6B mRNA (PMID 35430440)
- [Aripiprazole co-treated with Ozone] results in increased expression of TNFRSF8 mRNA (PMID 31476115)
- [Aripiprazole co-treated with Ozone] results in increased expression of TNFRSF9 mRNA (PMID 31476115)
- [Aripiprazole co-treated with Ozone] results in decreased expression of TNFSF10 mRNA (PMID 31476115)
- [Aripiprazole co-treated with Ozone] results in decreased expression of TNFSF12 mRNA (PMID 31476115)
- [Aripiprazole co-treated with Ozone] results in increased expression of TNFSF15 mRNA (PMID 31476115)
- [Aripiprazole co-treated with Ozone] results in increased expression of TNFSF18 mRNA (PMID 31476115)
- [Acrolein co-treated with methacrylaldehyde co-treated with alpha-pinene co-treated with Ozone] results in increased expression of and results in increased oxidation of TNIP1 mRNA (PMID 32699268)
- [Acrolein co-treated with methacrylaldehyde co-treated with Ozone] results in increased oxidation of TNIP1 mRNA (PMID 32845096)
- [Air Pollutants results in increased abundance of [Acrolein co-treated with methacrylaldehyde co-treated with alpha-pinene co-treated with Ozone]] which results in increased expression of and results in increased oxidation of TNIP1 mRNA (PMID 32699268)
- [Volatile Organic Compounds co-treated with Ozone] results in increased expression of and results in increased oxidation of TNIP1 mRNA (PMID 32699268)
- [Air Pollutants results in increased abundance of Ozone] which affects the expression of TNIP2 mRNA (PMID 35430440)
- [Acrolein co-treated with methacrylaldehyde co-treated with alpha-pinene co-treated with Ozone] results in increased oxidation of TNK2 mRNA (PMID 32699268)
- [Air Pollutants results in increased abundance of [Acrolein co-treated with methacrylaldehyde co-treated with alpha-pinene co-treated with Ozone]] which results in increased oxidation of TNK2 mRNA (PMID 32699268)
- [Air Pollutants results in increased abundance of Ozone] which affects the expression of TNK2 mRNA (PMID 35430440)
- [Volatile Organic Compounds co-treated with Ozone] results in increased oxidation of TNK2 mRNA (PMID 32699268)
- [Acrolein co-treated with methacrylaldehyde co-treated with alpha-pinene co-treated with Ozone] results in increased expression of TNKS mRNA (PMID 32699268)
- [Acrolein co-treated with methacrylaldehyde co-treated with Ozone] results in increased expression of TNKS mRNA (PMID 32845096)
- [Air Pollutants results in increased abundance of [Acrolein co-treated with methacrylaldehyde co-treated with alpha-pinene co-treated with Ozone]] which results in increased expression of TNKS mRNA (PMID 32699268)
- [Air Pollutants results in increased abundance of Ozone] which affects the expression of TNKS mRNA (PMID 35430440)
- [Volatile Organic Compounds co-treated with Ozone] results in increased expression of TNKS mRNA (PMID 32699268)
- [Air Pollutants results in increased abundance of Ozone] which affects the expression of TNNT3 mRNA (PMID 35430440)
- [Acrolein co-treated with methacrylaldehyde co-treated with alpha-pinene co-treated with Ozone] results in increased oxidation of TNPO1 mRNA (PMID 32699268)
- [Air Pollutants results in increased abundance of [Acrolein co-treated with methacrylaldehyde co-treated with alpha-pinene co-treated with Ozone]] which results in increased oxidation of TNPO1 mRNA (PMID 32699268)
- [Volatile Organic Compounds co-treated with Ozone] results in increased oxidation of TNPO1 mRNA (PMID 32699268)
- [Air Pollutants results in increased abundance of Ozone] which affects the expression of TNPO3 mRNA (PMID 35430440)
- [Acrolein co-treated with methacrylaldehyde co-treated with alpha-pinene co-treated with Ozone] results in decreased expression of TNRC18 mRNA (PMID 32699268)
- [Acrolein co-treated with methacrylaldehyde co-treated with Ozone] results in decreased expression of TNRC18 mRNA (PMID 32845096)
- [Air Pollutants results in increased abundance of [Acrolein co-treated with methacrylaldehyde co-treated with alpha-pinene co-treated with Ozone]] which results in decreased expression of TNRC18 mRNA (PMID 32699268)
- [Air Pollutants results in increased abundance of Ozone] which affects the expression of TNRC18 mRNA (PMID 35430440)
- [Volatile Organic Compounds co-treated with Ozone] results in decreased expression of TNRC18 mRNA (PMID 32699268)
- [Acrolein co-treated with methacrylaldehyde co-treated with alpha-pinene co-treated with Ozone] results in decreased expression of TNRC6B mRNA (PMID 32699268)
- [Air Pollutants results in increased abundance of [Acrolein co-treated with methacrylaldehyde co-treated with alpha-pinene co-treated with Ozone]] which results in decreased expression of TNRC6B mRNA (PMID 32699268)
- [Volatile Organic Compounds co-treated with Ozone] results in decreased expression of TNRC6B mRNA (PMID 32699268)
- [Ozone results in increased oxidation of dimethylselenide] which results in increased expression of TNRC6B-DT mRNA (PMID 33656867)
- [Acrolein co-treated with methacrylaldehyde co-treated with Ozone] results in increased expression of TNS2 mRNA (PMID 32845096)
- [Acrolein co-treated with methacrylaldehyde co-treated with alpha-pinene co-treated with Ozone] results in increased expression of TNS3 mRNA (PMID 32699268)
- [Acrolein co-treated with methacrylaldehyde co-treated with Ozone] results in increased expression of TNS3 mRNA (PMID 32845096)
- [Air Pollutants results in increased abundance of [Acrolein co-treated with methacrylaldehyde co-treated with alpha-pinene co-treated with Ozone]] which results in increased expression of TNS3 mRNA (PMID 32699268)
- [Volatile Organic Compounds co-treated with Ozone] results in increased expression of TNS3 mRNA (PMID 32699268)
- [Acrolein co-treated with methacrylaldehyde co-treated with alpha-pinene co-treated with Ozone] results in increased expression of TOGARAM1 mRNA (PMID 32699268)
- [Air Pollutants results in increased abundance of [Acrolein co-treated with methacrylaldehyde co-treated with alpha-pinene co-treated with Ozone]] which results in increased expression of TOGARAM1 mRNA (PMID 32699268)
- [Volatile Organic Compounds co-treated with Ozone] results in increased expression of TOGARAM1 mRNA (PMID 32699268)
- [Air Pollutants results in increased abundance of Ozone] which affects the expression of TOLLIP mRNA (PMID 35430440)
- [Acrolein co-treated with methacrylaldehyde co-treated with Ozone] results in decreased expression of TOM1L1 mRNA (PMID 32845096)
- [Acrolein co-treated with methacrylaldehyde co-treated with alpha-pinene co-treated with Ozone] results in decreased expression of TOMM40L mRNA (PMID 32699268)
- [Air Pollutants results in increased abundance of [Acrolein co-treated with methacrylaldehyde co-treated with alpha-pinene co-treated with Ozone]] which results in decreased expression of TOMM40L mRNA (PMID 32699268)
- [Volatile Organic Compounds co-treated with Ozone] results in decreased expression of TOMM40L mRNA (PMID 32699268)
- [Air Pollutants results in increased abundance of Ozone] which affects the expression of TOMM6 mRNA (PMID 35430440)
- [Acrolein co-treated with methacrylaldehyde co-treated with alpha-pinene co-treated with Ozone] results in increased expression of TOP3A mRNA (PMID 32699268)
- [Acrolein co-treated with methacrylaldehyde co-treated with Ozone] results in increased expression of TOP3A mRNA (PMID 32845096)
- [Air Pollutants results in increased abundance of [Acrolein co-treated with methacrylaldehyde co-treated with alpha-pinene co-treated with Ozone]] which results in increased expression of TOP3A mRNA (PMID 32699268)
- [Volatile Organic Compounds co-treated with Ozone] results in increased expression of TOP3A mRNA (PMID 32699268)
- [Acrolein co-treated with methacrylaldehyde co-treated with alpha-pinene co-treated with Ozone] results in increased oxidation of TOR1AIP1 mRNA (PMID 32699268)
- [Air Pollutants results in increased abundance of [Acrolein co-treated with methacrylaldehyde co-treated with alpha-pinene co-treated with Ozone]] which results in increased oxidation of TOR1AIP1 mRNA (PMID 32699268)
- [Air Pollutants results in increased abundance of Ozone] which affects the expression of TOR1AIP1 mRNA (PMID 35430440)
- [Volatile Organic Compounds co-treated with Ozone] results in increased oxidation of TOR1AIP1 mRNA (PMID 32699268)
- [Acrolein co-treated with methacrylaldehyde co-treated with alpha-pinene co-treated with Ozone] results in decreased expression of TOR1AIP2 mRNA (PMID 32699268)
- [Air Pollutants results in increased abundance of [Acrolein co-treated with methacrylaldehyde co-treated with alpha-pinene co-treated with Ozone]] which results in decreased expression of TOR1AIP2 mRNA (PMID 32699268)
- [Volatile Organic Compounds co-treated with Ozone] results in decreased expression of TOR1AIP2 mRNA (PMID 32699268)
- [Air Pollutants results in increased abundance of Ozone] which affects the expression of TOR4A mRNA (PMID 35430440)
- Cannabidiol inhibits the reaction [[Oxygen co-treated with Ozone] results in increased expression of TP53 mRNA] (PMID 32992648)
- [Oxygen co-treated with Ozone] inhibits the reaction [Cannabidiol results in increased expression of TP53 mRNA] (PMID 32992648)
- [Oxygen co-treated with Ozone] results in increased expression of TP53 mRNA (PMID 32992648)
- [Acrolein co-treated with methacrylaldehyde co-treated with alpha-pinene co-treated with Ozone] results in decreased expression of TP53BP1 mRNA (PMID 32699268)
- [Air Pollutants results in increased abundance of [Acrolein co-treated with methacrylaldehyde co-treated with alpha-pinene co-treated with Ozone]] which results in decreased expression of TP53BP1 mRNA (PMID 32699268)
- [Volatile Organic Compounds co-treated with Ozone] results in decreased expression of TP53BP1 mRNA (PMID 32699268)
- [Air Pollutants results in increased abundance of Ozone] which affects the expression of TP53I11 mRNA (PMID 35430440)
- [Air Pollutants results in increased abundance of Ozone] which affects the expression of TP53INP2 mRNA (PMID 35430440)
- [Air Pollutants results in increased abundance of Ozone] which affects the expression of TP53RK mRNA (PMID 35430440)
- [Air Pollutants results in increased abundance of Ozone] which affects the expression of TPCN2 mRNA (PMID 35430440)
- [Air Pollutants results in increased abundance of Ozone] which affects the expression of TPD52L2 mRNA (PMID 35430440)
- [Acrolein co-treated with methacrylaldehyde co-treated with alpha-pinene co-treated with Ozone] results in increased oxidation of TPI1 mRNA (PMID 32699268)
- [Acrolein co-treated with methacrylaldehyde co-treated with Ozone] results in increased oxidation of TPI1 mRNA (PMID 32845096)
- [Air Pollutants results in increased abundance of [Acrolein co-treated with methacrylaldehyde co-treated with alpha-pinene co-treated with Ozone]] which results in increased oxidation of TPI1 mRNA (PMID 32699268)
- [Volatile Organic Compounds co-treated with Ozone] results in increased oxidation of TPI1 mRNA (PMID 32699268)
- [Acrolein co-treated with methacrylaldehyde co-treated with alpha-pinene co-treated with Ozone] results in increased oxidation of TPM1 mRNA (PMID 32699268)
- [Air Pollutants results in increased abundance of [Acrolein co-treated with methacrylaldehyde co-treated with alpha-pinene co-treated with Ozone]] which results in increased oxidation of TPM1 mRNA (PMID 32699268)
- [Volatile Organic Compounds co-treated with Ozone] results in increased oxidation of TPM1 mRNA (PMID 32699268)
- [Acrolein co-treated with methacrylaldehyde co-treated with alpha-pinene co-treated with Ozone] results in increased oxidation of TPM3 mRNA (PMID 32699268)
- [Air Pollutants results in increased abundance of [Acrolein co-treated with methacrylaldehyde co-treated with alpha-pinene co-treated with Ozone]] which results in increased oxidation of TPM3 mRNA (PMID 32699268)
- [Volatile Organic Compounds co-treated with Ozone] results in increased oxidation of TPM3 mRNA (PMID 32699268)
- [Acrolein co-treated with methacrylaldehyde co-treated with alpha-pinene co-treated with Ozone] results in increased oxidation of TPM4 mRNA (PMID 32699268)
- [Air Pollutants results in increased abundance of [Acrolein co-treated with methacrylaldehyde co-treated with alpha-pinene co-treated with Ozone]] which results in increased oxidation of TPM4 mRNA (PMID 32699268)
- [Volatile Organic Compounds co-treated with Ozone] results in increased oxidation of TPM4 mRNA (PMID 32699268)
- [Air Pollutants results in increased abundance of Ozone] which affects the expression of TPP1 mRNA (PMID 35430440)
- [Acrolein co-treated with methacrylaldehyde co-treated with alpha-pinene co-treated with Ozone] results in decreased expression of TPRA1 mRNA (PMID 32699268)
- [Air Pollutants results in increased abundance of [Acrolein co-treated with methacrylaldehyde co-treated with alpha-pinene co-treated with Ozone]] which results in decreased expression of TPRA1 mRNA (PMID 32699268)
- [Volatile Organic Compounds co-treated with Ozone] results in decreased expression of TPRA1 mRNA (PMID 32699268)
- [Acrolein co-treated with methacrylaldehyde co-treated with alpha-pinene co-treated with Ozone] results in increased oxidation of TPRKB mRNA (PMID 32699268)
- [Air Pollutants results in increased abundance of [Acrolein co-treated with methacrylaldehyde co-treated with alpha-pinene co-treated with Ozone]] which results in increased oxidation of TPRKB mRNA (PMID 32699268)
- [Volatile Organic Compounds co-treated with Ozone] results in increased oxidation of TPRKB mRNA (PMID 32699268)
- [Acrolein co-treated with methacrylaldehyde co-treated with alpha-pinene co-treated with Ozone] results in increased expression of TPT1 mRNA (PMID 32699268)
- [Air Pollutants results in increased abundance of [Acrolein co-treated with methacrylaldehyde co-treated with alpha-pinene co-treated with Ozone]] which results in increased expression of TPT1 mRNA (PMID 32699268)
- [Volatile Organic Compounds co-treated with Ozone] results in increased expression of TPT1 mRNA (PMID 32699268)
- [Acrolein co-treated with methacrylaldehyde co-treated with alpha-pinene co-treated with Ozone] results in decreased expression of TRA2B mRNA (PMID 32699268)
- [Air Pollutants results in increased abundance of [Acrolein co-treated with methacrylaldehyde co-treated with alpha-pinene co-treated with Ozone]] which results in decreased expression of TRA2B mRNA (PMID 32699268)
- [Volatile Organic Compounds co-treated with Ozone] results in decreased expression of TRA2B mRNA (PMID 32699268)
- [Air Pollutants results in increased abundance of Ozone] which affects the expression of TRABD mRNA (PMID 35430440)
- [Air Pollutants results in increased abundance of Ozone] which affects the expression of TRADD mRNA (PMID 35430440)
- [Air Pollutants results in increased abundance of Ozone] which affects the expression of TRAF1 mRNA (PMID 35430440)
- [Acrolein co-treated with methacrylaldehyde co-treated with alpha-pinene co-treated with Ozone] results in increased oxidation of TRAF3 mRNA (PMID 32699268)
- [Air Pollutants results in increased abundance of [Acrolein co-treated with methacrylaldehyde co-treated with alpha-pinene co-treated with Ozone]] which results in increased oxidation of TRAF3 mRNA (PMID 32699268)
- [Volatile Organic Compounds co-treated with Ozone] results in increased oxidation of TRAF3 mRNA (PMID 32699268)
- [Acrolein co-treated with methacrylaldehyde co-treated with alpha-pinene co-treated with Ozone] results in increased oxidation of TRAF3IP2 mRNA (PMID 32699268)
- [Air Pollutants results in increased abundance of [Acrolein co-treated with methacrylaldehyde co-treated with alpha-pinene co-treated with Ozone]] which results in increased oxidation of TRAF3IP2 mRNA (PMID 32699268)
- [Volatile Organic Compounds co-treated with Ozone] results in increased oxidation of TRAF3IP2 mRNA (PMID 32699268)
- [Air Pollutants results in increased abundance of Ozone] which affects the expression of TRAF7 mRNA (PMID 35430440)
- [Acrolein co-treated with methacrylaldehyde co-treated with alpha-pinene co-treated with Ozone] results in increased oxidation of TRAM1 mRNA (PMID 32699268)
- [Air Pollutants results in increased abundance of [Acrolein co-treated with methacrylaldehyde co-treated with alpha-pinene co-treated with Ozone]] which results in increased oxidation of TRAM1 mRNA (PMID 32699268)
- [Volatile Organic Compounds co-treated with Ozone] results in increased oxidation of TRAM1 mRNA (PMID 32699268)
- [Air Pollutants results in increased abundance of Ozone] which affects the expression of TRAM2 mRNA (PMID 35430440)
- [Acrolein co-treated with methacrylaldehyde co-treated with alpha-pinene co-treated with Ozone] affects the expression of and affects the oxidation of TRANK1 mRNA (PMID 32699268)
- [Air Pollutants results in increased abundance of [Acrolein co-treated with methacrylaldehyde co-treated with alpha-pinene co-treated with Ozone]] which affects the expression of and affects the oxidation of TRANK1 mRNA (PMID 32699268)
- [Volatile Organic Compounds co-treated with Ozone] affects the expression of and affects the oxidation of TRANK1 mRNA (PMID 32699268)
- [Acrolein co-treated with methacrylaldehyde co-treated with alpha-pinene co-treated with Ozone] results in decreased expression of and results in increased oxidation of TRAP1 mRNA (PMID 32699268)
- [Acrolein co-treated with methacrylaldehyde co-treated with Ozone] results in decreased expression of TRAP1 mRNA (PMID 32845096)
- [Air Pollutants results in increased abundance of [Acrolein co-treated with methacrylaldehyde co-treated with alpha-pinene co-treated with Ozone]] which results in decreased expression of and results in increased oxidation of TRAP1 mRNA (PMID 32699268)
- [Volatile Organic Compounds co-treated with Ozone] results in decreased expression of and results in increased oxidation of TRAP1 mRNA (PMID 32699268)
- [Air Pollutants results in increased abundance of Ozone] which affects the expression of TRAPPC10 mRNA (PMID 35430440)
- [Acrolein co-treated with methacrylaldehyde co-treated with alpha-pinene co-treated with Ozone] results in increased oxidation of TRAPPC11 mRNA (PMID 32699268)
- [Air Pollutants results in increased abundance of [Acrolein co-treated with methacrylaldehyde co-treated with alpha-pinene co-treated with Ozone]] which results in increased oxidation of TRAPPC11 mRNA (PMID 32699268)
- [Volatile Organic Compounds co-treated with Ozone] results in increased oxidation of TRAPPC11 mRNA (PMID 32699268)
- [Air Pollutants results in increased abundance of Ozone] which affects the expression of TRAPPC12 mRNA (PMID 35430440)
- [Air Pollutants results in increased abundance of Ozone] which affects the expression of TRAPPC9 mRNA (PMID 35430440)
- [Air Pollutants results in increased abundance of Ozone] which affects the expression of TREM1 mRNA (PMID 35430440)
- [Acrolein co-treated with methacrylaldehyde co-treated with alpha-pinene co-treated with Ozone] results in decreased expression of TRIB1 mRNA (PMID 32699268)
- [Air Pollutants results in increased abundance of [Acrolein co-treated with methacrylaldehyde co-treated with alpha-pinene co-treated with Ozone]] which results in decreased expression of TRIB1 mRNA (PMID 32699268)
- [Volatile Organic Compounds co-treated with Ozone] results in decreased expression of TRIB1 mRNA (PMID 32699268)
- [Acrolein co-treated with methacrylaldehyde co-treated with alpha-pinene co-treated with Ozone] results in decreased expression of TRIM11 mRNA (PMID 32699268)
- [Air Pollutants results in increased abundance of [Acrolein co-treated with methacrylaldehyde co-treated with alpha-pinene co-treated with Ozone]] which results in decreased expression of TRIM11 mRNA (PMID 32699268)
- [Volatile Organic Compounds co-treated with Ozone] results in decreased expression of TRIM11 mRNA (PMID 32699268)
- [Acrolein co-treated with methacrylaldehyde co-treated with alpha-pinene co-treated with Ozone] results in decreased expression of TRIM25 mRNA (PMID 32699268)
